# NCR3
Organism: Homo sapiens
Identifier: O14931
Protein name: Natural cytotoxicity triggering receptor 3

Regulation collected from pathway and interaction resources:
1. NCR3LG1 (Natural cytotoxicity triggering receptor 3 ligand 1) activates NCR3 [CellPhoneDB, CellTalkDB, Cellinker, DIP, HINT, ICELLNET, InnateDB, IntAct, Lit-BM-17, Wojtowicz2020, connectomeDB2020, iTALK, scConnect; PMID 30512185, 32822567, 21444796, 19528259, 21422170, 22807449, 24275655, 27754869, 32708305, 23954143]
2. BAG6 (Large proline-rich protein BAG6) activates NCR3 [CellChatDB, CellPhoneDB, HINT, ICELLNET, IntAct, Lit-BM-17, Wang, connectomeDB2020; PMID 30021652, 18852879, 22807449, 24133212, 18055229]
3. CD274 (Programmed cell death 1 ligand 1) acts on NCR3 [Cellinker, Wojtowicz2020; PMID 32822567]
4. Signalling regulators without a cited paper, each acts on NCR3: EGFL8 [Fantom5, STRING, iTALK]
5. Binding partners, no direction known: CD247 [HPRD, KEGG, Wang; PMID 12731048]; FCER1G [HuRI, KEGG, Wang]; NCR3 [DIP, HINT, IntAct; PMID 21444796, 24275655, 32708305, 22807449]

Intercellular roles and location: adhesion, cell adhesion, cell surface, extracellular, plasma membrane, plasma membrane transmembrane, receptor, transmembrane